Reaction: DNA-N6-methyladenosine,2-oxoglutarate:oxygen oxidoreductase (formaldehyde-forming)
KEGG reaction R11345

[Equation]
DNA 6-methylaminopurine + 2-Oxoglutarate + Oxygen <=> DNA adenine + Formaldehyde + Succinate + CO2

[Compounds]
- Oxygen (C00007, O2)
- CO2 (C00011, CO2)
- 2-Oxoglutarate (C00026, C5H6O5)
- Succinate (C00042, C4H6O4)
- Formaldehyde (C00067, CH2O)
- DNA adenine (C00821, C10H14N5O6P(C5H8O5PR)n(C5H8O5PR)n)
- DNA 6-methylaminopurine (C03391, C11H16N5O6P(C5H8O5PR)n(C5H8O5PR)n)

[Substrate-product pairs]
- DNA adenine / DNA 6-methylaminopurine (RC00335)

[Enzymes]
- DNA N6-methyladenine demethylase (EC 1.14.11.51)
